Organism: Bacillus subtilis 168
Source: SubtiWiki functional category

Genes and their functions:
- tagG (BSU_35710): Biosynthesis of teichoic acid
   product: ABC transporter for teichoic acid translocation (permease)
   localization: cell membrane (according to UniProt)
   essential: yes
- tagH (BSU_35700): Biosynthesis of teichoic acid
   product: ABC transporter for teichoic acid translocation (ATP-binding protein)
   EC: 3.6.3.40
   reaction: ATP + H2O + teichoic acid(Side 1) => ADP + phosphate + teichoic acid(Side 2) (according to UniProt)
   localization: membrane associated (via tagG) [PMID 10092453]
   essential: yes
- tagT (BSU_35840): transfer of anionic cell wall polymers from lipid-linked precursors to peptidoglycan
   product: phosphotransferase, responsible for attachment of anionic polymers to peptidoglycan
   cofactors: Mg2+ [PMID 29107701, 21964069]
   localization: cytoplasmic membrane (with extracytoplasmic catalaytic domain) [PMID 21964069]; extracellular (signal peptide) [PMID 18957862]
- tagU (BSU_35650): transfer of anionic cell wall polymers from lipid-linked precursors to peptidoglycan
   product: phosphotransferase, responsible for attachment of anionic polymers to peptidoglycan
   cofactors: Mg2+ [PMID 29107701, 21964069]
   localization: cytoplasmic membrane (with extracytoplasmic catalaytic domain) [PMID 21964069]
- tagV (BSU_35520): transfer of anionic cell wall polymers from lipid-linked precursors to peptidoglycan
   product: phosphotransferase, responsible for attachment of anionic polymers to peptidoglycan
   cofactors: Mg2+ [PMID 29107701, 21964069]
   localization: cytoplasmic membrane (with extracytoplasmic catalaytic domain) [PMID 21964069]

This is the category Export of anionic polymers and attachment to peptidoglycan

Parent categories: Cellular processes > Cell envelope and cell division > Cell wall synthesis
